Organism: Candida albicans (strain SC5314 / ATCC MYA-2876) (Yeast)

Sub-pathway: D-ribose 5-phosphate from D-ribulose 5-phosphate (non-oxidative stage)
Step 1 of 1: Ribose-5-phosphate isomerase, gene RKI1 (CAALFM_C301480CA), UniProt Q5AJ92, EC 5.3.1.6
  aldehydo-D-ribose 5-phosphate = D-ribulose 5-phosphate [RHEA:14657]
  Location: Cytoplasm
  Evidence for the pathway: by similarity

Pathway: pentose phosphate pathway (carbohydrate degradation) in Candida albicans (strain SC5314 / ATCC MYA-2876) (Yeast).
